Glibornuride (USAN/INN)
KEGG drug D02427
Also called: Glutril (TN)

## Properties
  Formula: C18H26N2O4S
  Exact mass: 366.1613
  Mol weight: 366.48

## Efficacy
  Antidiabetic, Hypoglycemic, Sulfonylurea receptor agonist

## Targets
  ABCC8 (SUR1)

## Pathways of the targets
  ABC transporters (hsa02010)
  Insulin secretion (hsa04911)
  Type II diabetes mellitus (hsa04930)

## Class
  Antidiabetic agent
  DG01508  Sulfonylurea receptor agonist
  DG01734  Sulfonylurea
  DG02044  Hypoglycemic agent
  DG01734  Sulfonylurea

## Classification
  Anatomical Therapeutic Chemical (ATC) classification > A ALIMENTARY TRACT AND METABOLISM > A10 DRUGS USED IN DIABETES > A10B BLOOD GLUCOSE LOWERING DRUGS, EXCL. INSULINS > A10BB Sulfonylureas > A10BB04 Glibornuride
  Drug groups > Antidiabetic agent > DG01508  Sulfonylurea receptor agonist > DG01734  Sulfonylurea
  Drug groups > Antidiabetic agent > DG02044  Hypoglycemic agent > DG01734  Sulfonylurea
  Target-based classification of drugs > Transporters > ABC transporters > ABCC subfamily > ABCC8 (SUR1)

## Comment
  Sulfonylurea
  ATC code: A10BB04

## Cross-references
  CAS: 26944-48-9
  PubChem: 7849485
  LigandBox: D02427
  J-GLOBAL: J209.324C
